Decreased, bile flow leads to Increased, cholestasis
Key event relationship 1101, AOP-Wiki
Upstream event: Decreased, bile flow
Downstream event: Increased, cholestasis

Part of:
- PPARalpha activation leading to pancreatic acinar tumors in the rat and mouse (AOP 166)